RHEA:32395: dihydrocarveol dehydrogenase

Enzyme classification: EC 1.1.1.296, dihydrocarveol dehydrogenase
Equation: (1S,2S,4S)-dihydrocarveol + NAD(+) = (1S,4S)-dihydrocarvone + NADH + H(+)
Left side:
- (1S,2S,4S)-dihydrocarveol [(+)-dihydrocarveol]: CHEBI:50235; formula C10H18O, charge 0; SMILES C=C(C)[C@H]1CC[C@H](C)[C@@H](O)C1
- NAD(+) [NAD(1−)]: CHEBI:57540; formula C21H26N7O14P2, charge -1; SMILES NC(=O)c1ccc[n+]([C@@H]2O[C@H](COP(=O)([O-])OP(=O)([O-])OC[C@H]3O[C@@H](n4cnc5c(N)ncnc54)[C@H](O)[C@@H]3O)[C@@H](O)[C@H]2O)c1
Right side:
- (1S,4S)-dihydrocarvone [(−)-dihydrocarvone]: CHEBI:168; formula C10H16O, charge 0; SMILES C=C(C)[C@H]1CC[C@H](C)C(=O)C1
- NADH [NADH(2−)]: CHEBI:57945; formula C21H27N7O14P2, charge -2; SMILES NC(=O)C1=CN([C@@H]2O[C@H](COP(=O)([O-])OP(=O)([O-])OC[C@H]3O[C@@H](n4cnc5c(N)ncnc54)[C@H](O)[C@@H]3O)[C@@H](O)[C@H]2O)C=CC1
- H(+) [hydron]: CHEBI:15378; formula H, charge 1; SMILES [H+]
Reaction SMILES (left to right): C=C(C)[C@H]1CC[C@H](C)[C@@H](O)C1.NC(=O)C1=CC=C[N+]([C@@H]2O[C@H](COP(=O)([O-])OP(=O)([O-])OC[C@H]3O[C@@H](N4C=NC5=C4N=CN=C5N)[C@H](O)[C@@H]3O)[C@@H](O)[C@H]2O)=C1>>C=C(C)[C@H]1CC[C@H](C)C(=O)C1.NC(=O)C1=CN([C@@H]2O[C@H](COP(=O)([O-])OP(=O)([O-])OC[C@H]3O[C@@H](N4C=NC5=C4N=CN=C5N)[C@H](O)[C@@H]3O)[C@@H](O)[C@H]2O)C=CC1.[H+]
Status: approved, chemically balanced.
Cross-references: MetaCyc RXN-9429
Specific form of: dihydrocarveol + NAD(+) = dihydrocarvone + NADH + H(+) (RHEA:32387)

Literature: PMID:10832640
